Type: complex
Organism: Homo sapiens

Curated causal relations that act on it:
- LMAN1 (Protein ERGIC-53) is a component of [this complex].
  Evidence (PMID 32356523; Homo sapiens): The transmembrane intracellular lectin ER-Golgi intermediate compartment protein 53 (ERGIC-53) and the soluble EF-hand multiple coagulation factor deficiency protein 2 (MCFD2) form a complex that functions as a cargo receptor, trafficking various glycoproteins between the endoplasmic reticulum (ER) and the Golgi apparatus. It has been demonstrated that the carbohydrate-recognition domain (CRD) of ERGIC-53 (ERGIC-53CRD) interacts with N-linked glycans on cargo glycoproteins, whereas MCFD2 recognizes polypeptide segments of cargo glycoproteins. Crystal structures of ERGIC-53CRD complexed with MCFD2 and mannosyl oligosaccharides have revealed protein-protein and protein-sugar binding modes.
- MCFD2 (Multiple coagulation factor deficiency protein 2) is a component of [this complex].
  Evidence (PMID 32356523; Homo sapiens): The transmembrane intracellular lectin ER-Golgi intermediate compartment protein 53 (ERGIC-53) and the soluble EF-hand multiple coagulation factor deficiency protein 2 (MCFD2) form a complex that functions as a cargo receptor, trafficking various glycoproteins between the endoplasmic reticulum (ER) and the Golgi apparatus. It has been demonstrated that the carbohydrate-recognition domain (CRD) of ERGIC-53 (ERGIC-53CRD) interacts with N-linked glycans on cargo glycoproteins, whereas MCFD2 recognizes polypeptide segments of cargo glycoproteins. Crystal structures of ERGIC-53CRD complexed with MCFD2 and mannosyl oligosaccharides have revealed protein-protein and protein-sugar binding modes.

Regulated entity: LMAN1-MCFD2 cargo receptor complex
Identifier: SIGNOR-C733
Members: MCFD2, LMAN1